Transcription Factor - Target Gene NR3C1 KCNAB2
GO-CAM causal activity model. Organism: Homo sapiens.
This model captures the activation of KCNAB2 y the glucocorticoid receptor via a distal enhancer that gains H3K27ac and that resides in the same Topologically Associated Domain (TAD)
Gene products: KCNAB2, NR3C1

Steps, upstream to downstream:
1. DNA-binding transcription activator activity, RNA polymerase II-specific, enabled by NR3C1 [PMID 30809020]
   occurs in: chromatin (part of monocyte) [PMID 30809020]
   part of: positive regulation of transcription by RNA polymerase II [PMID 30809020]
   directly positively regulates (+) step 2 (protein histone acetyltransferase activity) [PMID 30809020]

2. histone acetyltransferase activity, enabled by protein [PMID 30809020]
   occurs in: chromatin (part of monocyte) [PMID 30809020]
   part of: chromatin remodeling [PMID 30809020]
   indirectly positively regulates (+) step 3 (KCNAB2 activity) [PMID 30809020]

3. activity of KCNAB2 [GO_REF:0000015]
   occurs in: cellular_component (part of monocyte) [GO_REF:0000015]
   part of: response to glucocorticoid [PMID 30809020]